# YRR1 regulon (part 2 of 2)

Organism: Saccharomyces cerevisiae S288c
Source: YEASTRACT+
Targets: 3094 genes: 706 with DNA binding evidence, 2744 with expression evidence, 356 with both
Sign: positive means that the factor raises the gene's expression

CFF1, CPR3, SML1, CYB2, SUR7, TSA1, YOX1, RPS17A, ERV25, MRPL39, YPT7, YET2, AAC1, NAT4, SDD2, PDL32, YMR090W, PGM2, MYO5, YMR119W-A, ADE17, RPL15B, IMP1, PAI3, SIP18,
ADD37, GCV2, ICY1, YMR196W, YMR206W, SCJ1, ORA1, TAF9, GAD1, HOR7, COX7, YMR262W, CUE1, URA10, DSK2, MRPL33, GSR1, LCB1, PRC1, ADE4, SNO4, ERR3, YRF1-6, SNZ2, KRE1,
ZIM17, MRPS18, BXI1, YNL303W, TOS6, PCL1, MRPL10, GOR1, ALP1, ATX1, RTC4, ZWF1, YTP1, YNL208W, YNL203C, SPS19, NNR1, SLZ1, MDG1, FMP41, YNL150W, PGA2, MFA2, YNL143C, MEP2,
SRV2, FPR1, MLS1, LAT1, RPL9B, POR1, COX5A, PBI2, SIS1, ATO2, TIM23, HUB1, EGO4, MRPS12, RSM19, MRX15, COQ2, YNR042W, IMA2, HPF1, ZPS1, PSF3, HRT1, GAS4, VPS68,
SHR5, MHF1, ATG34, ATG19, ATP19, DDR2, MIM1, HSP10, CRS5, GLO4, TOM6, YOR053W, CYT1, WHI5, LPX1, CRC1, YOR102W, OST2, PFY1, YOR131C, RUP1, LSC1, SPP2, MRPL23, PNS1,
YRR1, DDP1, RPS28A, DCS2, LAS17, RPS30B, GSP2, TUF1, AIM41, ISU2, WTM1, RDL1, YOR289W, MBF1, SPS4, COT1, PMT3, YOR331C, VMA4, PUT4, SNX3, ALD4, GDH1, RDR1, FIT2,
YOR389W, HSP33, ERR1, YRF1-7, ERR2, HSP32, YPL278C, YPL277C, ATP15, YPL264C, FUM1, ATG41, YPL247C, CHP1, GRE1, SAR1, PGC1, TPK2, MF(ALPHA)1, RTC6, OYE3, DAP1, PEP4, ISU1, ODC1,
HHO1, RNY1, CAR1, MGR2, EEB1, GLR1, YPL088W, YDC1, RPS9A, YPL080C, ATP4, HTC1, CAM1, PHO85, ERG10, IRC15, MRPS16, ULA1, AIM45, ICL2, ERV2, IRC16, RPL43A, YPR044C, MAK3,
NHP6A, YPR053C, YPR064W, RDS3, TMH18, YPR099C, MRPL51, MEP3, YPR150W, SUE1, GPH1, MRP2, SMX3, DPM1, GDB1, MLC2, QCR2, OPT2, ARR2, GDH3, BDH1, PEX22, ACS1, AIM2, BOL3,
GCV3, YAL042C-A, ERV46, CYC3, SNC1, FRT2, PMT2, ATS1, SSA1, ERP1, YAT1, YBL113C, BNA4, SCS22, ATG8, PRX1, IAI11, MOH1, FMT1, SLA1, LDB7, HTA2, HTB2, ECM15, NTH2,
HHF1, HHT1, YBR012C, PDX3, SCO1, CHS2, RFS1, YBR053C, YRO2, TSC3, YBR062C, NRG2, HSP26, PRY1, PRY3, YJL068C, MRPL8, COA3, ZAP1, LOG1, TDH1, MHP1, IRC18, YPR204W, COQ21,
EGO2, YDR003W-A, CSH1, IMP21, YER053C-A, MIN10, YGR035W-A, YGR240C-A, CMI7, DPI8, MCO6, LLP1, YLR361C-A, YML100W-A, YSF3, GIP2, CMC4, YNL277W-A, VMA9, DGR1, MCO10, YGR161W-C, YHR214C-E, COX26, WIP1,
MEO1, MIN7, YCL048W-A, CMI8, YER145C-A, YGL194C-A, ATG44, YLR146W-A, MRA1, YBL006W-A, YBR076C-A, YBR126W-B, YDL086C-A, YDR320W-B, YDR510C-A, YDR545C-A, YER023C-A, YER067C-A, YER084W-A, YER088C-A, YER088W-B, YER152W-A, YER190C-A, YFL021C-A, YFR034W-A,
YFR052C-A, YGL063C-A, YGR296C-B, YHR052W-A, YHR054W-A, YHR219C-A, YIL156W-A, YIR017W-A, YIR036W-A, YJL020W-A, YLL066W-A, YLR437C-A, YLR467C-A, YML133W-A, YPL222C-A, YPL135C-A, YPR160W-A, YPR160C-A, YPR204C-A

RNA-seq analysis - WT vs TF Deletion (indirect evidence; Wang 2017, PMID 28360888). Strain BY4741. Condition: Cells harvested from 300 ml of culture (specific medium not clear) at an OD600 of 0.4. Transcription factor gene overexpression pAFT2-1up vs aft2Δ strain. Genes negatively regulated (818):
PHO3, VPS15, EXO84, YMC2, VID24, BMT2, MAK5, SUP45, SPP381, RPB5, CNS1, SMY2, YBR225W, AAG1, ENP1, REI1, SLM6, EFM2, DUG2, KRR1, SPB1, GFD2, BUD3, PGS1, HSP30,
BPH1, PHO87, THR4, CTR86, PWP2, RSA4, SSK22, SRB8, YCR087W, YCR087C-A, FIG2, CDC39, CDC50, ADH7, LRG1, GYP7, SSB1, YDL228C, TRM8, UFD2, GLT1, NRP1, DHH1, SAS10, YDL152W,
BUD30, NOP14, COP1, RPO21, YDL129W, UBP1, EXP1, CYK3, TRM3, VAM6, AHK1, BDF2, SYO1, YDL062W, TSR1, LHP1, KNH1, NAT1, PRM7, BSC1, DBP10, SOK1, KCS1, DAS2, FAL1,
SES1, MRH1, LYS14, ARO3, KRS1, ENA2, MAK21, RRG1, PDC2, RRP8, RRP1, RLI1, MSH6, ARX1, STE5, VBA4, TRM1, INO2, RGP1, HPR1, DOP1, NUM1, ACL4, SEC1, TRM82,
SEC7, SUP35, SCC2, ATC1, MSS116, EBS1, GCD6, ADR1, RAD9, GTB1, SIR4, PRP42, PRP28, VHS1, PAM1, RKM4, RNH202, SSD1, BFR2, PRO1, RSC3, GIC2, SSF2, SWA2, UTP4,
YSP2, SWR1, FCF1, YDR341C, SVF1, SBE2, BCP1, ESC2, CDC40, ATO3, SXM1, UTP5, RRP17, YDR413C, HKR1, SIP1, DOT1, UTP6, TOM1, RMT2, PKH3, TRS31, IZH1, VPS3, PUF6,
PSP1, YDR514C, AGE1, YDR526C, RBA50, POL5, MAK10, GLY1, GTA1, UTR2, SNU13, GEA2, MNN1, NOP16, NUG1, TIR1, GCD11, ARB1, SAH1, SAP1, TPA1, HOM3, VHR2, PTP3, MRX1,
UTP7, NUP157, KAP123, TMN3, SHO1, YCK3, RSP5, NSA2, LCP5, COM2, PMD1, UBP5, PEA2, BEM2, MYG1, PAB1, RPH1, RAD3, BRR2, TOG1, BST1, BUD27, BLM10, SPB4, DEG1,
LOC1, GCN20, IOC3, IRC5, SAP155, CHC1, MDS3, ATG1, MPT5, XRN1, ROK1, SUA5, PMR1, INO80, FLC3, SNT2, PRP43, TAF6, NSA1, LSG1, PAN2, NUP145, DBP3, SDS23, TIF4632,
CGR1, KAP122, PDR1, PMC1, SWC4, CUL3, MTL1, KSS1, FMP48, YGR054W, LST7, PEF1, ENV11, NNF2, UTP22, DRN1, VAS1, ASK10, NOP7, SPT6, PPT1, ASN2, UTP8, SYF2, CAF130,
BTN2, ENP2, MTR3, NSR1, YGR160W, TIF4631, TRS65, RBG2, ATF2, UBR1, HGH1, ELP2, ZPR1, SLI1, RTA1, CCH1, CRM1, DIE2, PFK1, SDA1, MGA1, RIE1, MES1, YGR265W, YGR266W,
YTA7, SLH1, PXR1, UPA1, EFM1, PRS3, STE20, ERG11, YHR020W, SLT2, DDE1, CIC1, RRP3, SSF1, TRM5, NMD2, IRE1, LRP1, IPI1, RPF1, PAL2, TRA1, SBE22, FUR1, IMP3,
LAM1, DBP8, NMD3, RGD3, IKI1, UTP9, RIX1, SCH9, SKN7, PHO12, IMD2, MCM10, TMA108, ASG1, MET18, RRT14, PRM5, HPM1, SHQ1, DPH1, BMT5, UTP25, AIR1, GPP1, NEO1,
NOT3, ULP2, SSM4, FAF1, EPS1, DAL81, YVH1, YIR042C, YJL213W, NUC1, RCY1, ACO2, PHO90, UBP12, SWE1, TOH1, HAL5, VPS35, RPA34, TIF2, SPT10, GCD14, ALB1, NCA3, CCT7,
UTP10, PRM10, YJL107C, CHS6, SAP185, NOP9, MPP10, MRX12, APL1, SUI2, CPR7, URB2, NUP85, TOR1, LIA1, YJR071W, GRR1, JSN1, CPA2, YJR124C, NMD5, YKL222C, MCH2, URA1, STE6,
LOS1, PEX1, DPH2, ASH1, PRS1, TPO5, EBP2, PIR1, RCN1, LTV1, APL2, UTP11, CWP1, YJU2, RRP14, TEF4, SMY1, DHR2, NUP100, MSN4, NUP120, TTI1, PAN3, MAK11, SPT23,
PUT3, URB1, UFD4, MRT4, DBP7, CAF4, TRM2, UTP30, LAS1, DRE2, SIS2, VPS501, TRZ1, RPF2, NUP133, PRP16, BAS1, GRC3, RIX7, YLL032C, KNS1, YEH1, SOF1, PSR1, DRS1,
NOC3, CMS1, RLP24, PPR1, BRE2, UBR2, RPS0B, MNL2, FRS1, BMT6, RGR1, RFU1, EMP70, RAX2, KIN2, REA1, CLF1, YPS1, APC2, DIP2, NHA1, DPH6, ACF2, SEC10, CBF5,
EMG1, PWP1, NOP56, YLR198C, FRE1, RSA3, UTP13, GPN3, MAP1, IRC20, YEF3, YCS4, DBP9, YLR287C, GCD7, CDC25, MMS22, NMA1, JIP3, MID2, NUP2, SGD1, FKS1, KAP95, NMD4,
YLR363W-A, ROM2, IKI3, STE23, AFG2, DUS3, SFP1, UTP21, VIP1, INA1, YLR419W, URA4, DCK1, IMD3, TSR2, RPL6B, FPR4, LEU3, SST2, YLR460C, PGA3, PHO84, TAF8, BUL2, NUP188,
ARG81, YML096W, UTP14, YML082W, TDA9, DUS1, HMG1, IMD4, PRP39, RRN11, CVM2, PPZ1, GIS4, CLU1, BUD22, SOK2, MIH1, ERB1, YMR084W, YMR085W, UTP15, SNZ1, LAF1, ILV2, EPO1,
STO1, ECM16, POM152, RRB1, NDE1, NUP53, MLH1, CEP3, RTP1, YMR187C, GYL1, EFR3, GUA1, UBP8, RRP5, PEP5, RNT1, RKR1, TRM732, RSN1, PRP24, HSH155, HAS1, PSE1, NIP1,
UPA2, ELP6, EMW1, SKP2, KRI1, MCK1, TRF5, MON2, PUS4, PIK1, RPA49, CRS1, SIN4, YNL234W, BNI4, URE2, POP1, SSB2, RIO2, PSY2, WHI3, CHS1, DUG3, UBP10, IPI3,
NOP13, YNL174W, RIA1, YNL162W-A, YCK2, RPC31, AAH1, THO2, KRE33, NAF1, NMA111, TOM70, NCS2, YNL114C, RPC19, DBP2, NOP15, YPT53, TCB2, MKT1, IMP4, AQR1, YDJ1, GCD10, NOP2,
SFB2, SLM2, BOP3, COG6, NCE103, FAP1, RCM1, HDA1, PUB1, RLP7, DOM34, PRP2, URK1, SMM1, YNR021W, DBP6, AGA1, FPK1, NOG2, ESF2, YNR064C, ENB1, NOP8, PPM2, PFK27,
ALR1, MDH2, TRM13, TRM11, SDD3, HAL9, IRA2, REX4, YOL079W, BRX1, MDM20, GAL11, PSK2, NOP12, TSR4, DIS3, CMK2, IRC10, YOL014W, RCL1, RRP6, UTP23, AUS1, RTS1, ROD1,
SHE4, RAT1, NOB1, ASE1, CKA2, SKI7, TMA46, RKI1, NUP1, RAS1, RGS2, LEU9, CEX1, AZF1, RPO31, RIO1, RGA1, SIA1, ARP8, ELG1, RPB2, PDR5, SLP1, SWT1, GLN4,
LCB4, BFR1, NOC2, RET1, PTP2, NPT1, STE13, PUS7, GCD1, HRK1, YTM1, RRP36, TIM18, YOR302W, CPA1, YOR309C, NOP58, ALA1, KRE5, TEA1, YOR338W, RPA43, RPA190, YOR342C, GDS1,
VTS1, PRT1, PIP2, NDD1, YOR385W, DIM1, KEL3, YPL245W, SRP68, NEW1, BMS1, PUS1, NIP7, TYW1, AFT2, RTT10, PPQ1, MEX67, CDC60, TGS1, KES1, FRK1, GIP3, NAN1, KAP120,
BEM3, SSE1, SYH1, NOG1, RLM1, ELP3, SEC16, SEN54, PDR12, SUR1, YPL044C, NOP4, SVL3, TRM44, RAD1, CIP1, RRP12, SUT2, RPA135, TIF6, SDD4, TIF5, PUF2, SEC8, MED1,
YPR089W, LEC1, RPC40, MRD1, RRG8, HOB2, AXL1, YLH47, YPR136C, RRP9, NOC4, TIF3, MMS1, JIP5, PZF1, RPC82, ECM1, FLC2, OAF1, CDC24, MYO4, DRS2, MAK16, CCR4, FUN30,
VPS8, NUP60, SEA4, ECM21, TEL1, YBL081W, NUP170, ILS1, PRS4, UBP13, TOD6, FUI1, URA7, YBL028C, NCL1, PDR3, UTP20, GPI18, KAP104, FUR4, CHS3, HMT1, ORC2, TRM7, ECM2,
PFF1, RPG1, MIS1, TRL1, ALY2, SCP160, NET1, UTP18, NUP82, BIT61, MTR4, RTT101, NUP192, HCA4, LYS20, YAL059C-A, YBL039C-A, YOR108C-A

RNA-seq analysis - WT vs TF Deletion (indirect evidence; Wang 2017, PMID 28360888). Strain BY4741. Condition: Grown in SD medium until log phase (OD600 ≈ 1.6-2.0) at 30 ºC, in the presence of 5 mM vanillin (inhibitor). Transcription factor gene deletion. Genes negatively regulated (818):
PHO3, VPS15, EXO84, YMC2, VID24, BMT2, MAK5, SUP45, SPP381, RPB5, CNS1, SMY2, YBR225W, AAG1, ENP1, REI1, SLM6, EFM2, DUG2, KRR1, SPB1, GFD2, BUD3, PGS1, HSP30,
BPH1, PHO87, THR4, CTR86, PWP2, RSA4, SSK22, SRB8, YCR087W, YCR087C-A, FIG2, CDC39, CDC50, ADH7, LRG1, GYP7, SSB1, YDL228C, TRM8, UFD2, GLT1, NRP1, DHH1, SAS10, YDL152W,
BUD30, NOP14, COP1, RPO21, YDL129W, UBP1, EXP1, CYK3, TRM3, VAM6, AHK1, BDF2, SYO1, YDL062W, TSR1, LHP1, KNH1, NAT1, PRM7, BSC1, DBP10, SOK1, KCS1, DAS2, FAL1,
SES1, MRH1, LYS14, ARO3, KRS1, ENA2, MAK21, RRG1, PDC2, RRP8, RRP1, RLI1, MSH6, ARX1, STE5, VBA4, TRM1, INO2, RGP1, HPR1, DOP1, NUM1, ACL4, SEC1, TRM82,
SEC7, SUP35, SCC2, ATC1, MSS116, EBS1, GCD6, ADR1, RAD9, GTB1, SIR4, PRP42, PRP28, VHS1, PAM1, RKM4, RNH202, SSD1, BFR2, PRO1, RSC3, GIC2, SSF2, SWA2, UTP4,
YSP2, SWR1, FCF1, YDR341C, SVF1, SBE2, BCP1, ESC2, CDC40, ATO3, SXM1, UTP5, RRP17, YDR413C, HKR1, SIP1, DOT1, UTP6, TOM1, RMT2, PKH3, TRS31, IZH1, VPS3, PUF6,
PSP1, YDR514C, AGE1, YDR526C, RBA50, POL5, MAK10, GLY1, GTA1, UTR2, SNU13, GEA2, MNN1, NOP16, NUG1, TIR1, GCD11, ARB1, SAH1, SAP1, TPA1, HOM3, VHR2, PTP3, MRX1,
UTP7, NUP157, KAP123, TMN3, SHO1, YCK3, RSP5, NSA2, LCP5, COM2, PMD1, UBP5, PEA2, BEM2, MYG1, PAB1, RPH1, RAD3, BRR2, TOG1, BST1, BUD27, BLM10, SPB4, DEG1,
LOC1, GCN20, IOC3, IRC5, SAP155, CHC1, MDS3, ATG1, MPT5, XRN1, ROK1, SUA5, PMR1, INO80, FLC3, SNT2, PRP43, TAF6, NSA1, LSG1, PAN2, NUP145, DBP3, SDS23, TIF4632,
CGR1, KAP122, PDR1, PMC1, SWC4, CUL3, MTL1, KSS1, FMP48, YGR054W, LST7, PEF1, ENV11, NNF2, UTP22, DRN1, VAS1, ASK10, NOP7, SPT6, PPT1, ASN2, UTP8, SYF2, CAF130,
BTN2, ENP2, MTR3, NSR1, YGR160W, TIF4631, TRS65, RBG2, ATF2, UBR1, HGH1, ELP2, ZPR1, SLI1, RTA1, CCH1, CRM1, DIE2, PFK1, SDA1, MGA1, RIE1, MES1, YGR265W, YGR266W,
YTA7, SLH1, PXR1, UPA1, EFM1, PRS3, STE20, ERG11, YHR020W, SLT2, DDE1, CIC1, RRP3, SSF1, TRM5, NMD2, IRE1, LRP1, IPI1, RPF1, PAL2, TRA1, SBE22, FUR1, IMP3,
LAM1, DBP8, NMD3, RGD3, IKI1, UTP9, RIX1, SCH9, SKN7, PHO12, IMD2, MCM10, TMA108, ASG1, MET18, RRT14, PRM5, HPM1, SHQ1, DPH1, BMT5, UTP25, AIR1, GPP1, NEO1,
NOT3, ULP2, SSM4, FAF1, EPS1, DAL81, YVH1, YIR042C, YJL213W, NUC1, RCY1, ACO2, PHO90, UBP12, SWE1, TOH1, HAL5, VPS35, RPA34, TIF2, SPT10, GCD14, ALB1, NCA3, CCT7,
UTP10, PRM10, YJL107C, CHS6, SAP185, NOP9, MPP10, MRX12, APL1, SUI2, CPR7, URB2, NUP85, TOR1, LIA1, YJR071W, GRR1, JSN1, CPA2, YJR124C, NMD5, YKL222C, MCH2, URA1, STE6,
LOS1, PEX1, DPH2, ASH1, PRS1, TPO5, EBP2, PIR1, RCN1, LTV1, APL2, UTP11, CWP1, YJU2, RRP14, TEF4, SMY1, DHR2, NUP100, MSN4, NUP120, TTI1, PAN3, MAK11, SPT23,
PUT3, URB1, UFD4, MRT4, DBP7, CAF4, TRM2, UTP30, LAS1, DRE2, SIS2, VPS501, TRZ1, RPF2, NUP133, PRP16, BAS1, GRC3, RIX7, YLL032C, KNS1, YEH1, SOF1, PSR1, DRS1,
NOC3, CMS1, RLP24, PPR1, BRE2, UBR2, RPS0B, MNL2, FRS1, BMT6, RGR1, RFU1, EMP70, RAX2, KIN2, REA1, CLF1, YPS1, APC2, DIP2, NHA1, DPH6, ACF2, SEC10, CBF5,
EMG1, PWP1, NOP56, YLR198C, FRE1, RSA3, UTP13, GPN3, MAP1, IRC20, YEF3, YCS4, DBP9, YLR287C, GCD7, CDC25, MMS22, NMA1, JIP3, MID2, NUP2, SGD1, FKS1, KAP95, NMD4,
YLR363W-A, ROM2, IKI3, STE23, AFG2, DUS3, SFP1, UTP21, VIP1, INA1, YLR419W, URA4, DCK1, IMD3, TSR2, RPL6B, FPR4, LEU3, SST2, YLR460C, PGA3, PHO84, TAF8, BUL2, NUP188,
ARG81, YML096W, UTP14, YML082W, TDA9, DUS1, HMG1, IMD4, PRP39, RRN11, CVM2, PPZ1, GIS4, CLU1, BUD22, SOK2, MIH1, ERB1, YMR084W, YMR085W, UTP15, SNZ1, LAF1, ILV2, EPO1,
STO1, ECM16, POM152, RRB1, NDE1, NUP53, MLH1, CEP3, RTP1, YMR187C, GYL1, EFR3, GUA1, UBP8, RRP5, PEP5, RNT1, RKR1, TRM732, RSN1, PRP24, HSH155, HAS1, PSE1, NIP1,
UPA2, ELP6, EMW1, SKP2, KRI1, MCK1, TRF5, MON2, PUS4, PIK1, RPA49, CRS1, SIN4, YNL234W, BNI4, URE2, POP1, SSB2, RIO2, PSY2, WHI3, CHS1, DUG3, UBP10, IPI3,
NOP13, YNL174W, RIA1, YNL162W-A, YCK2, RPC31, AAH1, THO2, KRE33, NAF1, NMA111, TOM70, NCS2, YNL114C, RPC19, DBP2, NOP15, YPT53, TCB2, MKT1, IMP4, AQR1, YDJ1, GCD10, NOP2,
SFB2, SLM2, BOP3, COG6, NCE103, FAP1, RCM1, HDA1, PUB1, RLP7, DOM34, PRP2, URK1, SMM1, YNR021W, DBP6, AGA1, FPK1, NOG2, ESF2, YNR064C, ENB1, NOP8, PPM2, PFK27,
ALR1, MDH2, TRM13, TRM11, SDD3, HAL9, IRA2, REX4, YOL079W, BRX1, MDM20, GAL11, PSK2, NOP12, TSR4, DIS3, CMK2, IRC10, YOL014W, RCL1, RRP6, UTP23, AUS1, RTS1, ROD1,
SHE4, RAT1, NOB1, ASE1, CKA2, SKI7, TMA46, RKI1, NUP1, RAS1, RGS2, LEU9, CEX1, AZF1, RPO31, RIO1, RGA1, SIA1, ARP8, ELG1, RPB2, PDR5, SLP1, SWT1, GLN4,
LCB4, BFR1, NOC2, RET1, PTP2, NPT1, STE13, PUS7, GCD1, HRK1, YTM1, RRP36, TIM18, YOR302W, CPA1, YOR309C, NOP58, ALA1, KRE5, TEA1, YOR338W, RPA43, RPA190, YOR342C, GDS1,
VTS1, PRT1, PIP2, NDD1, YOR385W, DIM1, KEL3, YPL245W, SRP68, NEW1, BMS1, PUS1, NIP7, TYW1, AFT2, RTT10, PPQ1, MEX67, CDC60, TGS1, KES1, FRK1, GIP3, NAN1, KAP120,
BEM3, SSE1, SYH1, NOG1, RLM1, ELP3, SEC16, SEN54, PDR12, SUR1, YPL044C, NOP4, SVL3, TRM44, RAD1, CIP1, RRP12, SUT2, RPA135, TIF6, SDD4, TIF5, PUF2, SEC8, MED1,
YPR089W, LEC1, RPC40, MRD1, RRG8, HOB2, AXL1, YLH47, YPR136C, RRP9, NOC4, TIF3, MMS1, JIP5, PZF1, RPC82, ECM1, FLC2, OAF1, CDC24, MYO4, DRS2, MAK16, CCR4, FUN30,
VPS8, NUP60, SEA4, ECM21, TEL1, YBL081W, NUP170, ILS1, PRS4, UBP13, TOD6, FUI1, URA7, YBL028C, NCL1, PDR3, UTP20, GPI18, KAP104, FUR4, CHS3, HMT1, ORC2, TRM7, ECM2,
PFF1, RPG1, MIS1, TRL1, ALY2, SCP160, NET1, UTP18, NUP82, BIT61, MTR4, RTT101, NUP192, HCA4, LYS20, YAL059C-A, YBL039C-A, YOR108C-A

RNA-seq (Yrr1 mutant (I775E) vs Yrr1 mutant (I775T)) (indirect evidence; Rong-Mullins 2018, PMID 29208650). Strain S96. Condition: YPD. Genes positively regulated (261):
SEO1, PHO5, FES1, YMC2, LYS2, ADH5, RTC2, TOS1, SSE2, MET8, ARO4, RIB5, SUL1, PCA1, ATG22, LEU2, ILV6, CIT2, PGK1, HSP30, PHO87, FIG2, PRR2, GGC1, YDL186W,
UGA3, YDL124W, IDP1, PRM7, BSC1, GPM2, PST2, CPP3, ARO3, NRG1, BAP3, PST1, HOM2, HSP42, AHA1, HSP78, PHM6, TRP4, ARO10, MFA1, PHO8, SAM2, HSP31, RMD6, DLD3,
GLY1, PHM8, MXR1, HOM3, FCY21, ARG56, ALD5, TRP2, MET6, SSA4, SPI1, TMT1, AGP3, HSP12, MET10, KGD4, COS12, SDT1, STR3, AMS1, MET13, GPG1, ARO5, PYC1, PKP2,
AGA2, SCW11, TRP5, ERG4, GSC2, NQM1, MUP1, TPO2, BTN2, CYS4, RTS3, CRH1, RIE1, ENO1, SCW4, BGL2, ERV29, ARN1, YHL008C, ARG4, YHI9, SLT2, PCL5, GRE3, YHR112C,
CIA2, FUR1, DSE2, CRG1, IMD2, CSS1, NIT1, PRM5, COX5B, LYS12, SER33, SYG1, YKE4, BET1, LYS1, NRE1, GTT1, YPS6, OPT1, ASG7, HSP150, CIS3, SNA3, ROQ1, GSH1,
TDH2, MET3, BNA1, TAH11, ANB1, BNA2, CPA2, JHD2, MET5, SRY1, STE3, KDX1, OAC1, GFA1, CWP1, MET14, PRY2, FMP46, MET1, SRL3, MHT1, MMP1, YCT1, UBI4, HSP104,
SUL2, REX3, YLR108C, AHP1, YPS3, TIS11, PUT1, TFS1, YLR179C, NCW2, CPR6, THI7, HSP60, EXG1, MET17, TMA10, FKS1, GRX8, CCW14, PUN1, CAR2, ERO1, PHO84, PLB1, ADI1,
ARG7, SNO1, SNZ1, ILV2, NCW1, ICY1, HOR7, SCW10, SKP2, HCH1, PRM1, MET2, GOR1, ATX1, ZWF1, LAP3, YNL208W, CHS1, DUG3, YGP1, LEU4, APJ1, PBI2, LST8, AGA1,
BIO5, YNR068C, BSC5, YOL163W, HPF1, MCH4, NDJ1, MET22, ARG1, DDR2, CMK2, HSP10, STI1, ORT1, BAG7, ODC2, WTM1, RDL1, YOR302W, CPA1, MCH5, YOR338W, TYE7, SAM3, ATG41,
HSP82, YPL229W, POS5, ATG5, GDE1, EEB1, YPL088W, RPS9A, CTF19, IRC15, YPR078C, PIN3, CUR1, MET16, FLC2, CYS3, SSA1, SSA3, PRX1, MOH1, UGA2, YRO2, HSP26, SIP4, ARG3,
YJL068C, BNA3, TDH1, IRC18, KAR2, LYS20, FLP1, DPI8, YKL068W-A, SPO24, YDR261W-B

RNA-seq - wt vs TF mutant (indirect evidence; Rong-Mullins 2018, PMID 29208650). Strain S96. Condition: YPD. Genes negatively regulated (583):
SEO1, NHP6B, PHO5, FES1, YMC2, AIM3, LYS2, TPS1, YBR137W, ATG42, ADH5, RTC2, AMN1, TOS1, SSE2, YPC1, COS111, NGR1, MET8, SDS24, VVS1, GPX2, ARO4, RIB5, SUL1,
PCA1, MAL33, MAL31, PRD1, LRE1, GLK1, ATG22, GRX1, LSB5, HIS4, RNQ1, AGP1, YCL021W-A, LEU2, ILV6, CIT2, PGK1, HSP30, RBK1, PHO87, CPR4, ERS1, PAT1, FIG2, GIT1,
GDH2, PRR2, GGC1, PPH22, YDL186W, UGA3, CDC9, LDB17, COP1, CCT4, BPL1, ARF2, CDC53, STF1, YDL124W, SUB2, IDP1, NPC2, PRM7, BSC1, RTK1, GPM2, NTH1, MAF1, PST2,
CPP3, ARO3, NRG1, BAP3, PST1, FMP16, SED1, TMN2, ARO1, YDR133C, CCW22, CTH1, CPR1, HOM2, HSP42, AHA1, ADR1, CRF1, HSP78, MTH1, PHM6, CFT1, TRP4, ARO10, RPT3,
MFA1, YDR476C, PHO8, RIB3, SAM2, EMI2, HSP31, FDC1, RMD6, DLD3, SIT1, RPL12A, AFG1, GLY1, MCM3, GLC3, MIT1, YAT2, EDC2, PHM8, MXR1, SPO73, HOM3, PIC2, FCY21,
CEM1, GPP2, ARG56, ALD5, ILV1, SBH1, DOT6, TRP2, MET6, SSA4, COX15, FTR1, SPI1, YER158C, TMT1, TOG1, AGP3, AQY3, RPO41, HAC1, GAT1, HSP12, CMK1, IGD1, LSB3,
MET10, KGD4, RET2, HXK1, COS12, SDT1, SKI8, SIP2, CHC1, ARO8, IME4, COX4, STR3, SUT1, AMS1, RRT6, MET13, GPG1, ARO5, SLD3, VPS73, PYC1, PKP2, RAD6, SDS23,
HEM2, OCH1, AGA2, SCW11, TRP5, ERG4, PMC1, NMA2, UGA1, MTL1, GSC2, NQM1, MUP1, TPO2, VPS62, BTN2, CYS4, RTS3, ATF2, CRH1, TDA10, TRX2, MPC3, LSC2, MGA1,
RIE1, ENO1, SCW4, BGL2, ERV29, COS8, ARN2, ARN1, VMR1, GUT1, ECM29, WSC4, AIM17, YLF2, YHL008C, STP2, ARG4, YHI9, SLT2, SMF2, PCL5, LAM4, RTC3, GRE3, GGA2,
YHR112C, CIA2, NDT80, FUR1, DSE2, ROF1, ERG9, CRG1, IMD2, CSS1, YIL165C, NIT1, GUT2, VHS2, KGD1, AYR1, QDR2, QDR1, PRM5, COX5B, LYS12, SER33, SYG1, YKE4, BET1,
PAN1, YAP5, DAL1, LYS1, NRE1, HYR1, GTT1, YPS6, OPT1, ATG36, ASG7, TPK1, FMP33, HSP150, CIS3, SNA3, ROQ1, YAK1, NCA3, MEF2, GSH1, LSB6, CYR1, TDH2, MET3,
SPC1, BNA1, TAH11, ANB1, BNA2, JSN1, CPA2, PXP2, JHD2, RPS5, RSF2, MET5, PGU1, AAD10, SRY1, JEN1, UBA1, TOR2, STE3, PIR1, PIR3, KDX1, GPM1, TGL1, OAC1,
SEG2, GFA1, APE1, CWP2, CWP1, MDH1, YKL069W, MSN4, MMO1, PHD1, RGT1, UGP1, PAN3, MET14, PAP1, PRY2, FMP46, HFL1, GLG1, KTR2, CCP1, GPT2, MET1, YKR070W, SRL3,
PTR2, PCK1, MHT1, MMP1, YCT1, FRE6, SDH2, UBI4, TPO1, HSP104, NFG1, OSW2, SUL2, REX3, YLR108C, AHP1, HOG1, AVL9, YPS3, CKI1, TIS11, RKM5, PUT1, GID11, TFS1,
YLR179C, SAM1, MMR1, NCW2, MSS51, SEC13, CPR6, THI7, GSY2, HSP60, CTS1, EXG1, MET17, ATG39, EST2, PEX30, TMA10, NMA1, FKS1, GRX8, CTF3, CCW14, CST9, PUN1, ECM30,
CAR2, VMA6, YML131W, ERO1, MSC1, PHO84, NDI1, TSL1, RPM2, TUB1, HUG1, TSA1, PLB1, ADI1, SOK2, IMP2, MSN2, FET3, ARG7, YMR085W, AIP1, SNO1, SNZ1, PGM2, ILV2,
MYO5, YMR114C, NCW1, SWP1, YIM1, DNF3, DDR48, YMR181C, ICY1, GAD1, GTO3, HOR7, TPS3, TDA1, PRC1, SCW10, YMR315W, SKP2, MON2, MID1, SEC21, HCH1, PRM1, MET2, GOR1,
ATX1, ZWF1, LAP3, MER1, YNL208W, NNR1, YNL194C, CHS1, DUG3, YGP1, FPR1, YNL134C, LEU4, APJ1, AQR1, POR1, COX5A, PBI2, LST8, CIT1, YNR014W, ARE2, ARC35, AGA1, BIO5,
YNR065C, YNR068C, BSC5, MAN2, YOL163W, HPF1, SMF1, MCH4, YOL118C, SHR5, NDJ1, DSC2, MET22, GPD2, ARG1, DDR2, LDS2, CMK2, SIN3, IZH2, SLG1, HSP10, STI1, CYT1, ALG8,
ORT1, BAG7, IDH2, PDR5, HEM15, LAS17, GSP2, HIS3, ODC2, ISU2, HER1, WTM1, MKK1, TPO4, RDL1, YOR289W, YOR302W, CPA1, MCH5, FAA1, YOR338W, TYE7, PYK2, PDE2, PIP2,
NUD1, ALD4, SAM3, ATG41, YPL247C, HSP82, YPL229W, YIG1, POS5, PEP4, ATG5, GDE1, EEB1, YPL088W, RPS9A, YTA6, SKS1, CTF19, IRC15, HST2, NCR1, YPR003C, MCM4, ATH1, YPR078C,
NVJ2, PIN3, CUR1, GPH1, MET16, QCR2, ARR1, RAF1, FLC2, PSK1, CYS3, SSA1, SWD1, ATP1, NUP170, SSA3, PRX1, MOH1, COR1, SCT1, SLA1, HTB2, ECM15, UGA2, MNN2,
CPP1, FMP23, YBR053C, YRO2, MRX18, YBR062C, HSP26, YBR085C-A, TOK1, SIP4, ARG3, PRY1, ARG2, YJL070C, YJL068C, BNA3, TDH1, UBX6, MHP1, IRC18, KAR2, CSH1, LYS20, FLP1, DPI8,
YKL068W-A, YNL284C-B, COA2, SPO24, YDR261W-B, YBL100W-B, COX26, YCL048W-A

RNA-seq - wt vs TF mutant (indirect evidence; Rong-Mullins 2018, PMID 29208650). Strain S96. Condition: YPD. Genes positively regulated (377):
PHO3, CYC8, TEF2, RPB5, EHT1, RPS9B, HPC2, OM14, THI2, POP4, SHM1, TSC10, REI1, APE3, PHO89, CHA1, KAR4, EMC1, MXR2, GBP2, NPP1, RPS14A, ARE1, SSK22, CSM1,
YDL241W, DLD2, ENT1, RPS16B, BDF2, SYO1, STP4, GPD1, OSH2, YRB1, RPL4B, GCV1, RPS11A, HEM13, RPS13, TPS2, RRP1, VTC5, DNF2, GIS1, ALT2, KIN1, RPA14, SEC7, UBC1,
NVJ3, ADK1, FCF1, HXT7, PAL1, ESC2, SEM1, KEI1, ATO3, HPT1, ADE8, TIF35, SNF1, SNM1, ITR1, RIP1, URA3, NOP16, CHO1, SAP1, FCY2, SER3, GLO3, NSA2, LCP5,
RPS26B, MYG1, GRX4, SNZ3, CAF16, BUD27, GSY1, RPL2A, ZRT1, GUS1, ADE57, KEX1, TPN1, XRN1, RPL9A, SEC27, RPL1B, RPS2, SEH1, KXD1, HNM1, RPL7A, RPL30, CWH41, ADE6,
PIL1, ADE3, SER2, ZPR1, RPS0A, YHB1, APL6, MES1, EFG1, UPA1, BIO2, RPL8A, OPI1, RPS20, RPL14B, YHR033W, INM1, CIC1, HXT4, HXT1, ECM14, SPL2, YHR138C, YHR140W, PRP8,
RPN10, RPS4B, CCT2, RPL16A, SEC28, RPL34B, MET30, TIM44, FAF1, RPL2B, TIR3, MGA2, YJL213W, ELO1, RPS22A, SFH5, LSM1, ALB1, UTP10, PRM10, CCT8, ILV3, PTK2, JJJ3, YUH1,
TDA4, ATP2, ENT3, VPS70, RPS4A, ASH1, FAS1, EBP2, KKQ8, YKL162C, ELF1, RPS27A, SDH1, RPC25, YPK1, HAP4, UTP11, MTC2, MIF2, DHR2, MAE1, PUT3, MRT4, VPS1, RPC37,
YSR3, RPS21A, MTD1, RPL40B, GTT2, RPL8B, FPS1, RIX7, SSA2, SOF1, CMS1, PSR2, PDC1, FCF2, SHM2, FRS1, RAX2, ARP6, GIS3, SLX4, STM1, YLR177W, EMG1, HCR1, CCC1,
RCK2, YLR257W, RPS28B, YLR297W, ACO1, CDC3, CHS5, RPP0, DIC1, ADE13, CSR1, STE23, INA1, URA4, HMG2, ERG13, GTR1, YML108W, ALO1, HMG1, NTE1, SPT5, ERG6, MIX17, HXT2,
CLU1, EIS1, ERB1, KAR5, NPL6, LAF1, YMR119W-A, ADE17, ERG29, GID8, GAT2, NDE1, EAR1, RTP1, GCV2, DML1, EFR3, RNA1, RNT1, RPL20A, FAA4, TRM732, SCS7, CAT8, DYN3,
ADE4, DIA1, KRI1, RPS19B, RPL18B, BNI1, NRD1, RAD50, SUI1, SLA2, JJJ1, ADE12, RIO2, PSD1, AAH1, TPM1, GCD10, YNL058C, YNL040W, IDH1, FAP1, HEF3, RLP7, ACC1, RCF2,
YNR021W, NOG2, YNR061C, PFK27, MDH2, TRM11, HRP1, RPS19A, RPL18A, MDY2, IZH4, WRS1, DUF1, ATG34, YOL057W, RPS15, PRE6, TSR4, UTP23, TSR3, SGT2, NOB1, RPL3, ADE2, SPP2,
PUP1, PNS1, YRR1, GET4, DCS2, ALE1, SER1, NPT1, RFC1, DFR1, YOR238W, YOR283W, RRS1, TEA1, GDS1, CIR2, PRT1, GDH1, ATF1, DIP5, KEL3, YPL245W, YAR1, FAS2, NIP7,
TYW1, TRE1, CDC60, PRP46, RPL5, NOG1, SSU1, OAZ1, MET12, SWI1, CIP1, LSP1, AIM45, SUT2, HTS1, GLN1, TIF5, MDM36, SYT1, MRD1, RGC1, NCE102, MLC2, YPR195C, BDH1,
GCV3, ERV46, ADE1, KIN3, ROX3, RPL32, SHP1, EDE1, URA7, HEK2, YBL028C, RPL19B, HMT1, RPS11B, TIP1, TAT1, RPG1, UBC4, MIS1, RPL19A, SCP160, NET1, ZAP1, YKR104W, YAR009C,
LYS21, MCO10

RNA-seq - wt vs TF mutant (indirect evidence; Rong-Mullins 2018, PMID 29208650). Strain S96. Condition: YPD medium with 0.25 microg/ml 4NQO. Genes positively regulated (185):
PHO3, TKL2, GPX2, PPS1, YBR287W, PHO89, HIS4, LEU2, PMP1, RDS1, FMP45, RTN2, INH1, UBP1, COX9, STP4, NPC2, PRM7, GPD1, MRH1, LYS14, PST1, FMP16, SED1, KGD2,
SDH4, MSS116, ATP5, HXT7, HXT3, YDR476C, SNF1, RIP1, FCY2, GPP2, SER3, YER158C, HAC1, AGX1, HSP12, QCR6, COS12, YGL262W, VRG4, MIG2, MIG1, TFG2, GSC2, NQM1, CTT1,
RRP46, CLB1, ENP2, QCR9, HIP1, SMI1, SOL4, RIE1, ENO1, GND2, TNA1, MAL13, VMR1, WSC4, AIM17, SOD2, YHR033W, KSP1, RTC3, HXT4, TRA1, CSS1, OM45, HOP1, TIM44,
YIR016W, LYS1, ASG7, YJL163C, CIS3, NCA3, TAH11, CYC1, OPI3, MIR1, ATP2, JEN1, MIA40, ACP1, FAS1, PIR3, MCR1, SDH1, HAP4, APE1, CWP2, CWP1, MDH1, UGP1, MTD1,
SDH2, TPO1, YLR108C, TIS11, SHH4, TFS1, MMR1, PWP1, GSY2, YLR297W, EXG1, ACO1, CDC25, YML131W, MSC1, NDI1, TSA1, EIS1, ADE17, NDE1, YMR181C, YMR196W, GAD1, HOR7, SCS7,
GAS1, COS1, YNL194C, YGP1, AQR1, POR1, COX5A, RCF2, BRE5, NOG2, YNR065C, BSC5, HPF1, PFK27, NDJ1, MAM3, DDR2, CMK2, CYT1, GCY1, ADE2, IDH2, LSC1, PNS1, YRR1,
DDP1, TUF1, RDL2, YOR338W, TYE7, PUT4, IQG1, FAS2, UIP4, PEP4, SUR1, LSP1, CIT3, HTS1, NCE102, TPO3, GPH1, QCR2, AI1, AI2, ATP1, PIN4, COR1, PET9, ACH1,
CHS2, TAT1, ECM33, ARG3, PRY1, TDH1, YDR170W-A, TAR1, YLR154W-B, YNL284C-B

RNA-seq (Yrr1 mutant (I775E) vs Yrr1 mutant (I775T)) (indirect evidence; Rong-Mullins 2018, PMID 29208650). Strain S96. Condition: YPD medium with 0.25 microg/ml 4NQO. Genes positively regulated (69):
FES1, ADH5, DUR12, PYC2, ARO4, PBN1, CIT2, GDH2, GLT1, NRG1, ARO1, HOM2, HSP78, MFA1, DLD3, MIT1, HOM3, DSE1, TMT1, MET10, HXK2, PYC1, AGA2, MUP1, RTS3,
CRH1, YHB1, ARN2, ARG4, IMD2, PRM5, LYS12, BAR1, MET3, BNA1, CPA2, MET5, PHD1, MET14, YCT1, SMF3, SUL2, NCW2, THI7, CTS1, MET17, CAR2, SST2, ARG7, SNO1,
SNZ1, SIP5, CLN1, TOS6, LEU4, NCE103, AGA1, DSE4, ENB1, MCH4, TPO4, FIT2, ATG41, PEX25, CAR1, EEB1, ASN1, SIP4, DPI8

RNA-seq - wt vs TF mutant (indirect evidence; Rong-Mullins 2018, PMID 29208650). Strain S96. Condition: YPD medium with 0.25 microg/ml 4NQO. Genes negatively regulated (162):
FES1, LYS2, ADH5, AMN1, DUR12, PYC2, ARO4, TSC10, PBN1, CIT2, THR4, HBT1, GDH2, PRR2, GGC1, GLT1, UGA3, PSA1, BSC1, RPN4, SNQ2, NRG1, HEM12, VMS1, IPT1,
ARO1, YDR133C, CCW22, HOM2, HMO1, HSP78, ATO3, HPT1, RPS17B, TSA2, MFA1, APA2, FDC1, DLD3, MIT1, HOM3, RNR1, RPS24A, SBH1, TRP2, RPL23B, DSE1, TMT1, MET10, HXK2,
ARO2, PYC1, RIM8, AGA2, MUP1, TOM20, NSR1, RTS3, RNR4, CRH1, TRX2, YHB1, ARN2, ARG4, PCL5, DSE2, RIX1, BAT1, IMD2, RPL40A, AXL2, SIM1, PRM5, HIS5, LYS12,
BAR1, TIR3, RPS21B, MET3, ILV3, BNA1, LIA1, RPL43B, CPA2, MET5, URA1, TRP3, PHD1, VPS24, MET14, DBP7, YKR075C, RPL40B, MMP1, YCT1, SMF3, SUL2, CCW12, YLR179C, TOS4,
NCW2, THI7, CTS1, MET17, INA1, IMD3, CAR2, SST2, SUR7, HXT2, ARG7, SNO1, SNZ1, ILV2, SIP5, ALD3, CLN1, ADH6, RPL18B, TOS6, VPS75, LAP3, LEU4, SUN4, NCE103,
LST8, YNR014W, AGA1, DSE4, ENB1, ZPS1, FRE7, MCH4, GPD2, BUD21, RGS2, RPS30B, SER1, TPO4, RPS10A, VTS1, FIT2, SAM3, DIP5, CLN2, ATG41, FLC1, SVS1, PEX25, CAR1,
EEB1, RPS9A, ASN1, RAF1, HTB2, HMT1, SIP4, YCR024C-B, LYS20, FLP1, DPI8, SPO24

RNA-seq (Yrr1 mutant (I775E) vs Yrr1 mutant (I775T)) (indirect evidence; Rong-Mullins 2018, PMID 29208650). Strain S96. Condition: YPD. Genes negatively regulated (165):
CYC8, EHT1, RPS9B, OM14, SHM1, TSC10, APE3, PHO89, EMC1, ARE1, DLD2, ENT1, RPS16B, BDF2, STP4, GPD1, OSH2, RPL4B, GCV1, HEM13, TPS2, VTC5, DNF2, GIS1, ALT2,
KIN1, ADK1, HXT7, PAL1, ATO3, HPT1, ADE8, SNF1, ITR1, RIP1, CHO1, FCY2, SER3, MYG1, GSY1, RPL2A, ADE57, KEX1, TPN1, XRN1, RPL1B, RPS2, SEH1, HNM1, ADE6,
PIL1, ADE3, SER2, RPS0A, MES1, OPI1, HXT4, RPL16A, TIR3, MGA2, ELO1, RPS22A, CCT8, PTK2, ATP2, VPS70, ASH1, FAS1, KKQ8, SDH1, YPK1, HAP4, MAE1, VPS1, RPS21A,
MTD1, PSR2, SHM2, YLR177W, CCC1, RCK2, YLR257W, YLR297W, ACO1, CHS5, ADE13, STE23, INA1, HMG2, ERG13, ALO1, HMG1, NTE1, HXT2, CLU1, EIS1, LAF1, YMR119W-A, ADE17, GID8,
GAT2, NDE1, EAR1, GCV2, FAA4, SCS7, ADE4, RPL18B, BNI1, NRD1, SLA2, ADE12, PSD1, IDH1, ACC1, YNR021W, PFK27, MDH2, HRP1, RPL18A, IZH4, WRS1, DUF1, YOL057W, RPS15,
PRE6, RPL3, ADE2, PUP1, PNS1, YRR1, ALE1, SER1, RFC1, GDS1, CIR2, PRT1, GDH1, ATF1, YPL245W, FAS2, RPL5, SSU1, MET12, CIP1, LSP1, AIM45, SUT2, GLN1, SYT1,
RGC1, NCE102, BDH1, GCV3, ERV46, ADE1, KIN3, SHP1, EDE1, HEK2, RPS11B, TIP1, TAT1, RPG1, NET1

RNA-seq (Yrr1 mutant (I775E) vs Yrr1 mutant (I775T)) (indirect evidence; Rong-Mullins 2018, PMID 29208650). Strain S96. Condition: YPD medium with 0.25 microg/ml 4NQO. Genes negatively regulated (76):
TKL2, GPX2, PHO89, PMP1, FMP45, INH1, COX9, STP4, PRM7, GPD1, MRH1, FMP16, SED1, HXT7, HXT3, YDR476C, SNF1, FCY2, HSP12, VRG4, MIG2, MIG1, GSC2, NQM1, CTT1,
RRP46, CLB1, HIP1, GND2, TNA1, SOD2, YHR033W, RTC3, HXT4, CIS3, NCA3, CYC1, OPI3, MIR1, ATP2, ACP1, FAS1, HAP4, CWP2, CWP1, UGP1, TPO1, SHH4, YLR297W, EXG1,
MSC1, TSA1, NDE1, YMR196W, GAD1, HOR7, SCS7, GAS1, YGP1, AQR1, NOG2, PFK27, DDR2, PNS1, YRR1, RDL2, YOR338W, PUT4, SUR1, NCE102, GPH1, ATP1, PET9, TAT1, ECM33,
PRY1

Systematic name: YOR162C
Product: Yrr1p
